Organism: Homo sapiens

Subunits
E3 ubiquitin-protein ligase CBL (CBL, UniProt P22681), EC 6.3.2.-. Participates in signal transduction in hematopoietic cells. Adapter protein that functions as a negative regulator of many signaling pathways that start from receptors at the cell surface. Acts as an E3 ubiquitin-protein ligase, which accepts ubiquitin from specific E2 ubiquitin-conjugating enzymes, and then transfers it to substrates promoting their degradation by the proteasome. Recognizes activated receptor tyrosine kinases, including PDGFA, EGF and CSF1, and terminates signaling
SH3 domain-containing kinase-binding protein 1 (SH3KBP1, UniProt Q96B97). Adapter protein involved in regulating diverse signal transduction pathways. Involved in the regulation of endocytosis and lysosomal degradation of ligand-induced receptor tyrosine kinases, including EGFR and MET/hepatocyte growth factor receptor, through a association with CBL and endophilins. The association with CBL, and thus the receptor internalization, may inhibited by an interaction with PDCD6IP and/or SPRY2. Involved in regulation of ligand-dependent endocytosis of the IgE receptor. Attenuates phosphatidylinositol 3-kinase activity by interaction with its regulatory subunit (By similarity). May be involved in regulation of cell adhesion; promotes the interaction between TTK2B and PDCD6IP. May be involved in the regulation of cellular stress response via the MAPK pathways through its interaction with MAP3K4. Is involved in modulation of tumor necrosis factor mediated apoptosis. Plays a role in the regulation of cell morphology and cytoskeletal organization. Required in the control of cell shape and migration.

Enzyme or complex: CIN85-c-CBL complex